Pathway: L-histidine degradation into L-glutamate
Organism: Acinetobacter baumannii (strain ATCC 17978 / DSM 105126 / CIP 53.77 / LMG 1025 / NCDC KC755 / 5377)

Class: Amino-acid degradation

Sub-pathway: N-formimidoyl-L-glutamate from L-histidine
Step 3 of 3: Imidazolonepropionase, gene hutI (A1S_3403), UniProt A3MA48, EC 3.5.2.7
  4-imidazolone-5-propanoate + H2O = N-formimidoyl-L-glutamate [RHEA:23660]
  Cofactors: Zn(2+), Fe(3+)
  Location: Cytoplasm
  Function: Catalyzes the hydrolytic cleavage of the carbon-nitrogen bond in imidazolone-5-propanoate to yield N-formimidoyl-L-glutamate. It is the third step in the universal histidine degradation pathway.
  Evidence for the pathway: by sequence model
